Reaction: Oleoyl-CoA + 1-Acyl-sn-glycero-3-phosphoethanolamine <-> Coenzyme A + 1-Acyl-2-oleoyl-sn-glycero-3-phosphoethanolamine (SABIO-RK)
MetaNetX Reaction: MNXR131203

Homo sapiens: Acyltransferases (EC 2.3.1), LPCAT4 (Q643R3). Source: Molecular identification of a novel mammalian brain isoform of acyl-CoA:lysophospholipid acyltransferase with prominent ethanolamine lysophospholipid acylating activity, LPEAT2 (PMID 18458083).
  1-Acyl-sn-glycero-3-phosphoethanolamine + Oleoyl-CoA => 1-Acyl-2-oleoyl-sn-glycero-3-phosphoethanolamine + Coenzyme A; recombinant; pH 7.5, 22 °C; Vmax 4.333e-09 mol s^-1 g^-1, Km(1-Acyl-sn-glycero-3-phosphoethanolamine) 8e-05 M, concentration(unknown compound) 1 mg/ml, concentration(Oleoyl-CoA) 5e-05 M, concentration(1-Acyl-sn-glycero-3-phosphoethanolamine) 0 to 0.0004 M
  Oleoyl-CoA + 1-Acyl-sn-glycero-3-phosphoethanolamine => 1-Acyl-2-oleoyl-sn-glycero-3-phosphoethanolamine + Coenzyme A; recombinant; pH 7.5, 22 °C; concentration(unknown compound) 1 mg/ml, concentration(1-Acyl-sn-glycero-3-phosphoethanolamine) 0.0002 M, Vmax 4.667e-09 mol s^-1 g^-1, concentration(Oleoyl-CoA) 0 to 5e-05 M, Km(Oleoyl-CoA) 2e-05 M
Saccharomyces cerevisiae: 1-acylglycerophosphocholine O-acyltransferase (EC 2.3.1.23), ALE1 (Q08548). Source: Identification and characterization of the major lysophosphatidylethanolamine acyltransferase in Saccharomyces cerevisiae (PMID 17652094).
  1-Acyl-sn-glycero-3-phosphoethanolamine + Oleoyl-CoA => Coenzyme A + 1-Acyl-2-oleoyl-sn-glycero-3-phosphoethanolamine; rate law Michaelis-Menten; pH 6, 30 °C; Km(Oleoyl-CoA) 1e-05 M, concentration(Oleoyl-CoA) 0 to 2e-05 M, Vmax 6.333e-07 mol s^-1 g^-1